# CtsR regulon

Organism: Bacillus licheniformis DSM 13
Source: RegPrecise 3
Regulator type: Transcription factor
Regulation mode: repressor
Size: 10 genes in 5 operons
Method: comparative genomics reconstruction; positions are relative to the first gene's start codon

Regulated operons:
- clpE. Site: AGTCAGA-(3)-GGTCAAA at -84 (score 7.5). Genes: clpE (BLi01525): ATP-dependent Clp protease (class III stress gene).
- ctsR-mcsA-mcsB-clpC-radA-yacK. Site: AGTCAAA-(3)-AGTCAAA at -39 (score 8.5). Genes: ctsR (BLi00101): Transcriptional repressor of class III stress genes, CtdR fsmily; mcsA (BLi00102): Modulator of heat shock repressor CtsR, McsA; mcsB (BLi00103): Tyrosine kinase McSB, modulator of heat shock repressor CtsR; clpC (BLi00104): class III stress response-related ATPase, AAA+ superfamily; radA (BLi00105): DNA repair protein RadA; yacK (BLi00106): DNA integrity scanning protein DisA.
- clpP. Site: TTTGACC-(3)-ATTGACC at -70 (score 0.6). Genes: clpP (BLi03710): ATP-dependent Clp protease proteolytic subunit (EC 3.4.21.92).
- BLi03709. Site: GGTCAAT-(3)-GGTCAAA at -187 (score 8). Genes: BLi03709: TM2 domain containing protein.
- sspI. Site: TTTGACT-(3)-TTTGTCT at -112 (score -0.2). Genes: sspI (BLi03018): Small acid-soluble spore protein SspI.

Biological process: Heat shock response
Effector: Heat shock
Regulator family: CtsR
Regulator locus tag: BLi00101
Regulog: CtsR - Bacillales
